Reaction: H2O + D-Mannose 6-phosphate <-> Phosphate + D-Mannose (SABIO-RK)

Rattus norvegicus: glucose-6-phosphatase (EC 3.1.3.9). Source: Measurement and modeling of glucose-6-phosphatase in pancreatic islets (PMID 9142893).
  D-Mannose 6-phosphate + H2O => Phosphate + D-Mannose; tissue liver; concentration(D-Mannose 6-phosphate) 0 to 0.02 M, specific enz. activity 1.833e-08 ± 3.333e-09 mol s^-1 g^-1, specific enz. activity 7.167e-09 ± 3.333e-09 mol s^-1 g^-1
  D-Mannose 6-phosphate + H2O => Phosphate + D-Mannose; tissue pancreatic islet; specific enz. activity 8.333e-10 ± 1.667e-10 mol s^-1 g^-1, concentration(D-Mannose 6-phosphate) 0 to 0.02 M
Rattus norvegicus: glucose-6-phosphatase (EC 3.1.3.9), G6pc1 (P43428). Source: Astrocytic glucose-6-phosphatase and the permeability of brain microsomes to glucose 6-phosphate (PMID 8395816).
  D-Mannose 6-phosphate + H2O => D-Mannose + Phosphate; tissue astrocyte; rate law Michaelis-Menten; pH 6.8, 30 °C; Vmax 5.667e-07 ± 2e-07 mol s^-1 g^-1, Km(D-Mannose 6-phosphate) 0.0106 ± 0.0031 M, concentration(D-Mannose 6-phosphate) 0.002 to 0.08 M
  D-Mannose 6-phosphate + H2O => D-Mannose + Phosphate; tissue astrocyte; rate law Michaelis-Menten; pH 6.8, 30 °C; Vmax 5.5e-07 ± 1.167e-07 mol s^-1 g^-1, concentration(D-Mannose 6-phosphate) 0.002 to 0.08 M, Km(D-Mannose 6-phosphate) 0.0259 ± 0.006 M